A KEGG ortholog group

Pathways:
* Biosynthesis of ansamycins (map01051)
* Type I polyketide structures (map01052)

Functional classification:
* KEGG Orthology (KO) > Brite Hierarchies > Protein families: metabolism > Polyketide biosynthesis proteins
* Polyketide biosynthesis proteins > Polyketide synthase (PKS) > Modular type I PKS > cis-AT PKS > Ansamitocin PKS

This ortholog is ansamitocin polyketide synthase A.
KEGG ortholog K16029
Symbol: asmA

References:
* Yu TW et al. The biosynthetic gene cluster of the maytansinoid antitumor agent ansamitocin from Actinosynnema pretiosum. Proc Natl Acad Sci U S A 99:7968-73 (2002) PMID:12060743
